SRY: pathway-derived functional interactions
Reactome functional interaction network. Organism: Homo sapiens.

- SRY inhibits (-) and is acted on by [activation, inhibition] AR.
- SRY is functionally linked, without direction, to [same complex, same reaction, shared input] NR5A1.
- SRY is functionally linked, without direction, to [same complex, shared input] CTNNB1.
- SRY is functionally linked, without direction, to [same reaction, shared input] SOX9.
- SRY is functionally linked, without direction, to [same reaction] DMRT1, FGF9.